Caption: Microarray whole-genome gene expression datasets on aging (AG) and Alzheimer’s disease cohorts (ALZ) were collected and quality-control screened; significant genes were curated using two independent methods, DEG and IDCE; six curated gene sets were compared with known AD target genes and were used to query the KEGG pathway database to identify putative disrupted biological functions in AG and ALZ; differences in disruptions in AG and ALZ were identified at the gene level to identify novel AD target genes. Results on pathway analysis were discussed and compared with literature, and inferences drawn.
Paper: Comparative functional genomic analysis of Alzheimer’s affected and naturally aging brains. Yi-Shian Peng, et al. PeerJ. 2020;8:e8682. PMC7087547, F1
Pathway figure: Comparative functional genomic analysis of Alzheimer’s affected and naturally aging brains
